MNXR196300: reaction in the MetaNetX namespace

Reaction: (1S,4S)-5-oxo-1,2-campholide = H(+) + [(1R)-2,2,3-trimethyl-5-oxocyclopent-3-en-1-yl]acetate
Mass and charge balanced.
Compounds:
- (1S,4S)-5-oxo-1,2-campholide (MNXM1371519; chebi:66896), C10H14O3, charge 0, SMILES CC1(C)[C@@H]2CC(=O)O[C@@]1(C)CC2=O
- H(+) (MNXM1; mnx:PROTON), H, charge 1, SMILES [H+]
- [(1R)-2,2,3-trimethyl-5-oxocyclopent-3-en-1-yl]acetate (MNXM731571; chebi:64815), C10H13O3, charge -1, SMILES CC1=CC(=O)[C@H](CC(=O)[O-])C1(C)C

The same reaction in each source database:
- KEGG R13091: (-)-5-Oxo-1,2-campholide <=> [(1R)-2,2,3-Trimethyl-5-oxocyclopent-3-enyl]acetate
- MetaCyc RXN-13044: (1S,4S)-5-oxo-1,2-campholide => [(1R)-2,2,3-trimethyl-5-oxocyclopent-3-en-1-yl]acetate + H+
- Rhea 20237: (1S,4S)-5-oxo-1,2-campholide = [(1R)-2,2,3-trimethyl-5-oxocyclopent-3-en-1-yl]acetate + H(+)
